Reaction: 3(S)-hydroxy-10,13,16-all-cis-docosatrienoyl-CoA (MNXM1101987) + NADP(+) (MNXM5) = 3-oxo-(10Z,13Z,16Z)-docosatrienoyl-CoA (MNXM1102112) + H(+) (MNXM1) + NADPH (MNXM738702)
Mass and charge balanced.
Compounds:
- 3(S)-hydroxy-10,13,16-all-cis-docosatrienoyl-CoA (MNXM1101987; biggM:CE4844), C43H68N7O18P3S, charge -4, SMILES CCCCC/C=C\C/C=C\C/C=C\CCCCCC[C@H](O)CC(=O)SCCNC(=O)CCNC(=O)[C@H](O)C(C)(C)COP(=O)([O-])OP(=O)([O-])OC[C@@H]1O[C@H](N2C=NC3=C(N)N=CN=C32)[C@H](O)[C@@H]1OP(=O)([O-])[O-]
- NADP(+) (MNXM5; chebi:58349), C21H25N7O17P3, charge -3, SMILES NC(=O)C1=CC=C[N+]([C@@H]2O[C@H](COP(=O)([O-])OP(=O)([O-])OC[C@H]3O[C@@H](N4C=NC5=C4N=CN=C5N)[C@H](OP(=O)([O-])[O-])[C@@H]3O)[C@@H](O)[C@H]2O)=C1
- 3-oxo-(10Z,13Z,16Z)-docosatrienoyl-CoA (MNXM1102112; chebi:74426), C43H66N7O18P3S, charge -4, SMILES CCCCC/C=C\C/C=C\C/C=C\CCCCCCC(=O)CC(=O)SCCNC(=O)CCNC(=O)[C@H](O)C(C)(C)COP(=O)([O-])OP(=O)([O-])OC[C@H]1O[C@@H](N2C=NC3=C2N=CN=C3N)[C@H](O)[C@@H]1OP(=O)([O-])[O-]
- H(+) (MNXM1; mnx:PROTON), H, charge 1, SMILES [H+]
- NADPH (MNXM738702; chebi:57783), C21H26N7O17P3, charge -4, SMILES NC(=O)C1=CN([C@@H]2O[C@H](COP(=O)([O-])OP(=O)([O-])OC[C@H]3O[C@@H](N4C=NC5=C4N=CN=C5N)[C@H](OP(=O)([O-])[O-])[C@@H]3O)[C@@H](O)[C@H]2O)C=CC1

The same reaction in each source database:
- BiGG: Nicotinamide adenine dinucleotide phosphate + 3(S)-hydroxy-10,13,16-all-cis-docosatrienoyl-CoA = H+ + Nicotinamide adenine dinucleotide phosphate - reduced + 3-oxo-docosa-cis,cis,cis-10,13,16-trienoyl-CoA

Names: RE3166

Source identifiers: BiGG RE3166C
MetaNetX MNXR103817
